AKT2: pathway-derived functional interactions
Reactome functional interaction network. Organism: Homo sapiens.

AKT2 acts on [activation, catalysis] GSK3B, MTOR, TBC1D4.
AKT2 acts on [activation] AKT1S1, BAD, DEPTOR, MLST8, RPTOR.
AKT2 acts on [catalysis] C2CD5, CBY1, CTNNB1, FOXO3, HTT, LNPEP, MDM2, MYO5A, PDE3B, RALGAPA2, RALGAPB, TSC1, TSC2.
AKT2 inhibits (-) [inhibition] PPP2CA, PPP2CB, PPP2R2A, PPP2R2B, PPP2R5A, PPP2R5B, PPP2R5D, PPP2R5E, RAF1.
AKT2 is acted on by [activation, catalysis] PDPK1.
AKT2 is acted on by [activation] AKT1, GRB14, INS, INSR.
AKT2 is acted on by [catalysis] ERBB2, ERBB4, FGFR1, FGFR2, FGFR3, FGFR4, FRS2, GAB1, GAB2, GAB3, PIK3CA, PIK3CB, PIK3CG, PLCG1, RASA1, RASAL2, SHC3, SOS1, SOS2, STAT1, STAT4, STAT5A, STAT5B, STAT6.
AKT2 is acted on by [expression control] ESR1, TCF7L2.
AKT2 is functionally linked, without direction, to [same complex, shared input] CDKN1A.
AKT2 is functionally linked, without direction, to [same complex] THEM4, TRIB3.
AKT2 is functionally linked, without direction, to [same reaction] YWHAB, YWHAG, YWHAQ.